Microbial metabolism in diverse environments in Acinetobacter baumannii ATCC 17978 (part 1 of 2)
Subsystem of iACB23LX: Novel high-quality model of A. baumannii ATCC 17978 (BioModels MODEL2309120001), a genome-scale metabolic model of Acinetobacter baumannii ATCC 17978. It holds 180 reactions and 223 genes.

1. 2-dehydro-D-gluconate reductase (NADPH) (2DGLCNRy), EC 1.1.1.215
   2-Dehydro-D-gluconate + H+ + NADPH => D-Gluconate + NADP+  (cytosol)
   Genes: YP_001085273.1
   Rhea 16653, 16654; KEGG R01739; MetaNetX MNXR94784

2. Gluconokinase (GNK), EC 2.7.1.12
   ATP + D-Gluconate => 6-Phospho-D-gluconate + ADP + H+  (cytosol)
   Genes: YP_001083543.1
   Rhea 19433, 19434; KEGG R01737; MetaNetX MNXR100390

3. 6-phosphogluconate dehydratase (EDD), EC 4.2.1.12
   6-Phospho-D-gluconate => 2-Dehydro-3-deoxy-D-gluconate 6-phosphate + H2O  (cytosol)
   Genes: YP_001083540.1
   Rhea 17277, 17278; KEGG R02036; MetaNetX MNXR97898

4. 2-dehydro-3-deoxy-phosphogluconate aldolase (EDA), EC 4.1.2.14, 4.1.2.55
   2-Dehydro-3-deoxy-D-gluconate 6-phosphate => Glyceraldehyde 3-phosphate + Pyruvate  (cytosol)
   Genes: YP_001083541.1
   Rhea 17089, 17090; KEGG R05605; MetaNetX MNXR97897

5. Fructose-bisphosphate aldolase (FBA), EC 4.1.2.13
   D-Fructose 1,6-bisphosphate <=> Dihydroxyacetone phosphate + Glyceraldehyde 3-phosphate  (cytosol)
   Genes: YP_001084573.2
   Rhea 14729, 14730; KEGG R01068; MetaNetX MNXR99459

6. D Fructose 1 phosphate D glyceraldehyde 3 phosphate lyase (FBA2), EC 4.1.2.13
   D-Fructose 1-phosphate <=> Dihydroxyacetone phosphate + D-Glyceraldehyde  (cytosol)
   Genes: YP_001084573.2
   Rhea 30851, 30852; KEGG R02568; MetaNetX MNXR99460

7. L-fuculose 1-phosphate aldolase (FCLPA), EC 4.1.2.17
   L-Fuculose 1-phosphate <=> Dihydroxyacetone phosphate + L-Lactaldehyde  (cytosol)
   Genes: YP_001083283.1
   Rhea 12933, 12934; KEGG R02262; MetaNetX MNXR99470

8. Methylglyoxal synthase (MGSA), EC 4.2.3.3
   Dihydroxyacetone phosphate => Methylglyoxal + Phosphate  (cytosol)
   Genes: YP_001085685.1 (can also be spontaneous)
   Rhea 17937, 17938; KEGG R01016; MetaNetX MNXR101551

9. Triose-phosphate isomerase (TPI), EC 5.3.1.1
   Dihydroxyacetone phosphate <=> Glyceraldehyde 3-phosphate  (cytosol)
   Genes: YP_001083396.1
   Rhea 18585, 18586; KEGG R01015; MetaNetX MNXR104918

10. Glyceraldehyde-3-phosphate dehydrogenase (GAPD), EC 1.2.1.12, 1.2.1.59
   Glyceraldehyde 3-phosphate + NAD+ + Phosphate <=> 3-Phospho-D-glyceroyl phosphate + H+ + NADH  (cytosol)
   Genes: YP_001085521.1
   Rhea 10300, 10301; KEGG R01061; MetaNetX MNXR100040

11. Phosphoglycerate kinase (PGK), EC 2.7.2.3
   3-Phospho-D-glycerate + ATP <=> 3-Phospho-D-glyceroyl phosphate + ADP  (cytosol)
   Genes: YP_001084572.1
   Rhea 14801, 14802; KEGG R01512; MetaNetX MNXR102538

12. Transaldolase (TALA), EC 2.2.1.2
   Glyceraldehyde 3-phosphate + Sedoheptulose 7-phosphate <=> D-Erythrose 4-phosphate + D-Fructose 6-phosphate  (cytosol)
   Genes: YP_001085094.1
   Rhea 17053, 17054; KEGG R01827; MetaNetX MNXR104715

13. Transketolase (TKT2), EC 2.2.1.1
   D-Erythrose 4-phosphate + D-Xylulose 5-phosphate <=> D-Fructose 6-phosphate + Glyceraldehyde 3-phosphate  (cytosol)
   Genes: YP_001084549.1 or (YP_001084003.1 and YP_001084004.1)
   Rhea 27626, 27627; KEGG R01830; MetaNetX MNXR104869

14. Glucose 6 phosphate isomerase (G6PI3), EC 5.3.1.9
   Beta D glucose 6 phosphate <=> D-Fructose 6-phosphate  (cytosol)
   Genes: YP_001083161.1
   KEGG R03321; MetaNetX MNXR99910

15. Transketolase (TKT1), EC 2.2.1.1
   Alpha-D-Ribose 5-phosphate + D-Xylulose 5-phosphate <=> Glyceraldehyde 3-phosphate + Sedoheptulose 7-phosphate  (cytosol)
   Genes: YP_001084549.1 or (YP_001084003.1 and YP_001084004.1)
   KEGG R01641; MetaNetX MNXR104868

16. 2 aminoethylphosphonate pyruvate transaminase (AEPPYRTA), EC 2.6.1.37
   2-Aminoethylphosphonate + Pyruvate => Phosphonoacetaldehyde + L-Alanine  (cytosol)
   Genes: YP_001084394.1
   Rhea 17021, 17022; KEGG R04152; MetaNetX MNXR95497

17. Phosphonoacetaldehyde hydrolase (PALDH), EC 3.11.1.1
   Phosphonoacetaldehyde + H2O => Acetaldehyde + Phosphate + H+  (cytosol)
   Genes: YP_001084395.2
   Rhea 18905, 18906; KEGG R00747; MetaNetX MNXR102340

18. Alcohol dehydrogenase (ethanol) (ALCD2x), EC 1.1.1.1, 1.1.1.71
   Ethanol + NAD+ <=> Acetaldehyde + H+ + NADH  (cytosol)
   Genes: YP_001083493.1 or YP_001085082.1 or YP_001085127.1 or YP_001085717.1
   Rhea 25290, 25291; KEGG R00754; MetaNetX MNXR95725

19. Alcohol dehydrogenase (ethanol, NADP) (ALCD2y), EC 1.1.1.1, 1.1.1.184, 1.1.1.2, 1.1.1.21, 1.1.1.71
   Ethanol + NADP+ <=> Acetaldehyde + H+ + NADPH  (cytosol)
   Genes: YP_001084817.1
   KEGG R00746; MetaNetX MNXR95726

20. Aldehyde dehydrogenase (acetaldehyde, NAD) (ALDD2x), EC 1.2.1.3, 1.2.1.5
   Acetaldehyde + H2O + NAD+ => Acetate + 2 H+ + NADH  (cytosol)
   Genes: YP_001083991.1 or YP_001085131.1 or YP_001085472.1
   Rhea 25294, 25295; KEGG R00710; MetaNetX MNXR95749

21. Acetate kinase (ACKr), EC 2.7.2.1, 2.7.2.15
   Acetate + ATP <=> Acetyl phosphate + ADP  (cytosol)
   Genes: YP_001083539.1
   Rhea 11352, 11353; KEGG R00315; MetaNetX MNXR95269

22. Phosphotransacetylase (PTAr), EC 2.3.1.8
   Acetyl-CoA + Phosphate <=> Acetyl phosphate + CoA  (cytosol)
   Genes: YP_001083538.1 or YP_001085362.2
   Rhea 19521, 19522; KEGG R00230; MetaNetX MNXR103319

23. Acetyl-CoA synthetase (ACS), EC 6.2.1.1
   Acetate + ATP + CoA => Acetyl-CoA + AMP + Diphosphate  (cytosol)
   Genes: YP_001083193.1 or YP_001085177.1 or YP_001086300.1
   Rhea 23176, 23177; KEGG R00235; MetaNetX MNXR95413

24. Acetyl-CoA C-acetyltransferase (ACACT1r), EC 2.3.1.9
   2 Acetyl-CoA <=> Acetoacetyl-CoA + CoA  (cytosol)
   Genes: YP_001084758.1 or YP_001085850.1 or YP_001085860.1
   Rhea 21036, 21037; KEGG R00238; MetaNetX MNXR95194

25. 3-hydroxyacyl-CoA dehydrogenase (acetoacetyl-CoA) (HACD1), EC 1.1.1.35
   Acetoacetyl-CoA + H+ + NADH <=> (S)-3-Hydroxybutanoyl-CoA + NAD+  (cytosol)
   Genes: YP_001084291.1 or YP_001085179.1
   Rhea 30799, 30800; KEGG R01975; MetaNetX MNXR100541

26. 3-Hydroxybutanoyl-CoA:NADP+ oxidoreductase (HBCO_nadp), EC 1.1.1.157, 1.1.1.35
   Acetoacetyl-CoA + H+ + NADPH <=> (S)-3-Hydroxybutanoyl-CoA + NADP+  (cytosol)
   Genes: YP_001084373.1
   Rhea 16197, 16198; KEGG R01976; MetaNetX MNXR100565

27. Acetyl-CoA carboxylase (ACCOAC), EC 6.4.1.2
   Acetyl-CoA + ATP + Bicarbonate => ADP + H+ + Malonyl CoA + Phosphate  (cytosol)
   Genes: YP_001085040.1 or (YP_001083659.1 and YP_001084300.1) or (YP_001083659.1 and YP_001084403.1) or (YP_001083659.1 and YP_001085040.1) or (YP_001084300.1 and YP_001085039.1) or (YP_001084300.1 and YP_001085040.1) or (YP_001084300.1 and YP_001085877.1) or (YP_001084403.1 and YP_001085039.1) or (YP_001084403.1 and YP_001085040.1) or (YP_001084403.1 and YP_001085877.1) or (YP_001085039.1 and YP_001085040.1) or (YP_001085040.1 and YP_001085877.1)
   Rhea 11308, 11309; KEGG R00742; MetaNetX MNXR95219

28. Citrate synthase (CS), EC 2.3.3.1, 2.3.3.16, 2.3.3.3
   Acetyl-CoA + H2O + Oxaloacetate => Citrate + CoA + H+  (cytosol)
   Genes: YP_001085725.1
   Rhea 16845, 16846; KEGG R00351; MetaNetX MNXR96920

29. Aconitase (half-reaction A, Citrate hydro-lyase) (ACONTa), EC 4.2.1.3
   Citrate <=> Cis-Aconitate + H2O  (cytosol)
   Rhea 10228, 10229; KEGG R01325; MetaNetX MNXR95386

30. Aconitase (half-reaction B, Isocitrate hydro-lyase) (ACONTb), EC 4.2.1.3
   Cis-Aconitate + H2O => Isocitrate  (cytosol)
   Genes: YP_001085156.1
   Rhea 22144, 22145; KEGG R01900; MetaNetX MNXR95387

31. Isocitrate dehydrogenase (NADP) (ICDHyr), EC 1.1.1.42
   Isocitrate + NADP+ <=> 2-Oxoglutarate + CO2 + NADPH  (cytosol)
   Genes: YP_001085495.1 or YP_001085497.1
   Rhea 19629, 19630; KEGG R00267; MetaNetX MNXR100781

32. 2 aminoadipate transaminase (AATA), EC 2.6.1.39
   2 Oxoadipate + L-Glutamate <=> L 2 Aminoadipate + 2-Oxoglutarate  (cytosol)
   Genes: YP_001086428.1
   Rhea 12601, 12602; KEGG R01939; MetaNetX MNXR95160

33. 4-aminobutyrate transaminase (ABTA), EC 2.6.1.19
   4-Aminobutanoate + 2-Oxoglutarate => L-Glutamate + Succinic semialdehyde  (cytosol)
   Genes: YP_001086272.1
   Rhea 23352, 23353; KEGG R01648; MetaNetX MNXR95186

34. L-alanine transaminase (ALATA_L), EC 2.6.1.2
   2-Oxoglutarate + L-Alanine <=> L-Glutamate + Pyruvate  (cytosol)
   Genes: YP_001084498.1
   Rhea 19453, 19454; KEGG R00258; MetaNetX MNXR95698

35. Aspartate transaminase (ASPTA), EC 2.6.1.1
   2-Oxoglutarate + L-Aspartate <=> L-Glutamate + Oxaloacetate  (cytosol)
   Genes: YP_001084498.1 or YP_001085528.1 or YP_001086361.1
   Rhea 21824, 21825; KEGG R00355; MetaNetX MNXR96079

36. Glutamate dehydrogenase (NAD) (GDH1), EC 1.4.1.2, 1.4.1.3, 1.4.1.4
   L-Glutamate + H2O + NAD+ <=> 2-Oxoglutarate + 2 H+ + NADH + Ammonia  (cytosol)
   Genes: YP_001084060.1 or YP_001086133.1
   Rhea 15133, 15134; KEGG R00243; MetaNetX MNXR100085

37. DABAAT, EC 2.6.1.76
   L-2,4-Diaminobutanoate + 2-Oxoglutarate => L-Aspartate 4-semialdehyde + L-Glutamate  (cytosol)
   Genes: YP_001085474.1
   Rhea 11160, 11161; KEGG R06977; MetaNetX MNXR97074

38. Aspartate-semialdehyde dehydrogenase (ASAD), EC 1.2.1.11
   L-Aspartate 4-semialdehyde + NADP+ + Phosphate <=> 4-Phospho-L-aspartate + H+ + NADPH  (cytosol)
   Genes: YP_001083484.1
   Rhea 24284, 24285; KEGG R02291; MetaNetX MNXR96039

39. Aspartate kinase (ASPK), EC 2.7.2.4
   L-Aspartate + ATP <=> 4-Phospho-L-aspartate + ADP  (cytosol)
   Genes: YP_001084174.1
   Rhea 23776, 23777; KEGG R00480; MetaNetX MNXR96085

40. Homoserine dehydrogenase  NADH   irreversible (HSDxi), EC 1.1.1.3
   L-Aspartate 4-semialdehyde + H+ + NADH => L-Homoserine + NAD+  (cytosol)
   Genes: YP_001083316.2 or YP_001084740.1
   Rhea 15757, 15758; KEGG R01773; MetaNetX MNXR100735

41. Homoserine dehydrogenase (NADPH) (HSDy), EC 1.1.1.3
   L-Homoserine + NADP+ <=> L-Aspartate 4-semialdehyde + H+ + NADPH  (cytosol)
   Genes: YP_001083316.2 or YP_001084740.1
   Rhea 15761, 15762; KEGG R01775; MetaNetX MNXR100734

42. Homoserine kinase (HSK), EC 2.7.1.39
   ATP + L-Homoserine => ADP + H+ + O-Phospho-L-homoserine  (cytosol)
   Genes: YP_001086236.1
   Rhea 13985, 13986; KEGG R01771; MetaNetX MNXR100737

43. Threonine synthase (THRS), EC 4.2.3.1
   H2O + O-Phospho-L-homoserine => Phosphate + L-Threonine  (cytosol)
   Genes: YP_001083315.2
   Rhea 10840, 10841; KEGG R01466; MetaNetX MNXR104846

44. Glutamine synthetase (GLNS), EC 6.3.1.2
   ATP + L-Glutamate + Ammonium => ADP + L-Glutamine + H+ + Phosphate  (cytosol)
   Genes: YP_001085165.1 or YP_001085373.1
   Rhea 16169, 16170; KEGG R00253; MetaNetX MNXR100024

45. Glutamate synthase  NADH2 (GLUSx), EC 1.4.1.14
   2-Oxoglutarate + L-Glutamine + H+ + NADH => 2 L-Glutamate + NAD+  (cytosol)
   Genes: YP_001085074.1
   Rhea 13753, 13754; KEGG R00093; MetaNetX MNXR100289

46. Glutamate dehydrogenase (NADP) (GLUDy), EC 1.4.1.13, 1.4.1.3, 1.4.1.4
   L-Glutamate + H2O + NADP+ <=> 2-Oxoglutarate + H+ + NADPH + Ammonium  (cytosol)
   Genes: YP_001084060.1 or YP_001086133.1
   Rhea 11612, 11613; KEGG R00248; MetaNetX MNXR100086

47. Glutamate synthase (NADPH) (GLUSy), EC 1.4.1.13
   2-Oxoglutarate + L-Glutamine + H+ + NADPH => 2 L-Glutamate + NADP+  (cytosol)
   Genes: YP_001085074.1 or YP_001085930.1 or (YP_001086181.1 and YP_001086182.1)
   Rhea 15501, 15502; KEGG R00114; MetaNetX MNXR100291

48. Glutamyl-tRNA synthetase (GLUTRS), EC 6.1.1.17, 6.1.1.24
   ATP + L-Glutamate + TRNA (Glu) => AMP + L-Glutamyl-tRNA(Glu) + Diphosphate  (cytosol)
   Genes: YP_001083324.1 or YP_001086205.1
   KEGG R05578; MetaNetX MNXR100295

49. Glutamyl-tRNA reductase (GLUTRR), EC 1.2.1.70
   L-Glutamyl-tRNA(Glu) + H+ + NADPH => L-Glutamate 1-semialdehyde + NADP+ + TRNA (Glu)  (cytosol)
   Genes: YP_001083873.2
   KEGG R04109; MetaNetX MNXR100294

50. Glutamate-1-semialdehyde aminotransferase (G1SAT), EC 5.4.3.8
   L-Glutamate 1-semialdehyde <=> 5-Amino-4-oxopentanoate  (cytosol)
   Genes: YP_001085484.1
   Rhea 14265, 14266; KEGG R02272; MetaNetX MNXR99850

51. Porphobilinogen synthase (PPBNGS), EC 4.2.1.24
   2 5-Amino-4-oxopentanoate => 2 H2O + H+ + Porphobilinogen  (cytosol)
   Genes: YP_001083940.1
   Rhea 24064, 24065; KEGG R00036; MetaNetX MNXR103095

52. Hydroxymethylbilane synthase (HMBS), EC 2.5.1.61, 4.3.1.8
   H2O + 4 Porphobilinogen => Hydroxymethylbilane + 4 Ammonium  (cytosol)
   Genes: YP_001083339.1
   Rhea 13185, 13186; KEGG R00084; MetaNetX MNXR100658

53. Uroporphyrinogen-III synthase (UPP3S), EC 4.2.1.75
   Hydroxymethylbilane => H2O + Uroporphyrinogen III  (cytosol)
   Genes: YP_001083340.1
   Rhea 18965, 18966; KEGG R03165; MetaNetX MNXR105139

54. Uroporphyrinogen methyltransferase (UPP3MT), EC 2.1.1.107
   2 S-Adenosyl-L-methionine + Uroporphyrinogen III => 2 S-Adenosyl-L-homocysteine + Dihydrosirohydrochlorin + H+  (cytosol)
   Genes: YP_001085712.1
   Rhea 32459, 32460; KEGG R03194; MetaNetX MNXR105137

55. Phosphoserine transaminase (PSERT), EC 2.6.1.52
   3-Phosphohydroxypyruvate + L-Glutamate => 2-Oxoglutarate + O-Phospho-L-serine  (cytosol)
   Genes: YP_001085636.2
   Rhea 14329, 14330; KEGG R04173; MetaNetX MNXR103225

56. Succinyldiaminopimelate transaminase (SDPTA), EC 2.6.1.17
   2-Oxoglutarate + N-Succinyl-LL-2,6-diaminoheptanedioate <=> L-Glutamate + N-Succinyl-2-L-amino-6-oxoheptanedioate  (cytosol)
   Genes: YP_001084503.1
   Rhea 11960, 11961; KEGG R04475; MetaNetX MNXR104301

57. Phosphoserine phosphatase (L-serine) (PSP_L), EC 3.1.3.3
   H2O + O-Phospho-L-serine => Phosphate + L-Serine  (cytosol)
   Genes: YP_001083472.1 or YP_001084989.1 or YP_001085516.1 or YP_001086377.1
   Rhea 21208, 21209; KEGG R00582; MetaNetX MNXR103260

58. Glycine hydroxymethyltransferase, reversible (GHMT2r), EC 2.1.2.1
   L-Serine + 5,6,7,8-Tetrahydrofolate <=> Glycine + H2O + 5,10-Methylenetetrahydrofolate  (cytosol)
   Genes: YP_001084099.1 or YP_001084223.1
   Rhea 15481, 15482; KEGG R00945; MetaNetX MNXR100142

59. Methylenetetrahydrofolate dehydrogenase (NADP) (MTHFD), EC 1.5.1.5
   5,10-Methylenetetrahydrofolate + NADP+ <=> 5,10-Methenyltetrahydrofolate + NADPH  (cytosol)
   Genes: YP_001085692.1
   Rhea 22812, 22813; KEGG R01220; MetaNetX MNXR101749

60. Methenyltetrahydrofolate cyclohydrolase (MTHFC), EC 1.5.1.15, 3.5.4.9
   H2O + 5,10-Methenyltetrahydrofolate <=> 10-Formyltetrahydrofolate + H+  (cytosol)
   Genes: YP_001085692.1
   Rhea 23700, 23701; KEGG R01655; MetaNetX MNXR101748

61. Methenyltetrahydrofolate cyclohydrolase (MTHFC_1), EC 1.5.1.15, 3.5.4.9
   H2O + 5,10-Methenyltetrahydrofolate => 10-Formyltetrahydrofolate + H+  (cytosol)
   Genes: YP_001085692.1
   Rhea 23700, 23701; KEGG R01655; MetaNetX MNXR101748

62. 5,10-methylenetetrahydrofolate reductase (NADH) (MTHFR2), EC 1.5.1.20
   H+ + 5,10-Methylenetetrahydrofolate + NADH => 5-Methyltetrahydrofolate + NAD+  (cytosol)
   Genes: YP_001084806.1 or YP_001085359.1
   Rhea 19821, 19822; KEGG R07168; MetaNetX MNXR101751

63. 5 10 methylenetetrahydrofolatereductase  NADPH (MTHFR3), EC 1.5.1.20
   H+ + 5,10-Methylenetetrahydrofolate + NADPH => 5-Methyltetrahydrofolate + NADP+  (cytosol)
   Genes: YP_001084806.1 or YP_001085359.1
   Rhea 19817, 19818; KEGG R01224; MetaNetX MNXR101752

64. Serine O-acetyltransferase (SERAT), EC 2.3.1.30
   Acetyl-CoA + L-Serine <=> O-Acetyl-L-serine + CoA  (cytosol)
   Genes: YP_001083151.1 or YP_001084437.1 or YP_001084493.1
   Rhea 24560, 24561; KEGG R00586; MetaNetX MNXR104275

65. Cysteine synthase (CYSS), EC 2.5.1.47, 2.5.1.65
   O-Acetyl-L-serine + Hydrogen sulfide => Acetate + L-Cysteine  (cytosol)
   Genes: YP_001083260.1 or YP_001083630.1
   Rhea 14829, 14830; KEGG R00897; MetaNetX MNXR97007

66. Malate dehydrogenase (MDH), EC 1.1.1.299, 1.1.1.37
   L-Malate + NAD+ <=> H+ + NADH + Oxaloacetate  (cytosol)
   Genes: YP_001086024.1
   Rhea 21432, 21433; KEGG R00342; MetaNetX MNXR101439

67. Phosphoenolpyruvate carboxykinase (GTP) (PEPCK_re), EC 4.1.1.32
   GTP + Oxaloacetate => CO2 + GDP + Phosphoenolpyruvate  (cytosol)
   Genes: YP_001085686.1
   Rhea 10388, 10389; KEGG R00431; MetaNetX MNXR102487

68. Enolase (ENO), EC 4.2.1.11
   D-Glycerate 2-phosphate <=> H2O + Phosphoenolpyruvate  (cytosol)
   Genes: YP_001084927.1
   Rhea 10164, 10165; KEGG R00658; MetaNetX MNXR97932

69. Phosphoenolpyruvate carboxylase (PPC), EC 4.1.1.31
   CO2 + H2O + Phosphoenolpyruvate => H+ + Oxaloacetate + Phosphate  (cytosol)
   Genes: YP_001086440.1
   Rhea 23072, 23073; KEGG R00345; MetaNetX MNXR103096

70. Pyruvate kinase (PYK), EC 2.7.1.40
   ADP + H+ + Phosphoenolpyruvate => ATP + Pyruvate  (cytosol)
   Genes: YP_001083580.1
   Rhea 18157, 18158; KEGG R00200; MetaNetX MNXR103371

71. D-lactate dehydrogenase (LDH_D), EC 1.1.1.28
   D-Lactate + NAD+ <=> H+ + NADH + Pyruvate  (cytosol)
   Genes: YP_001083167.1
   Rhea 16369, 16370; KEGG R00704; MetaNetX MNXR101037

72. L-lactate dehydrogenase (LDH_L), EC 1.1.1.27
   L-Lactate + NAD+ <=> H+ + NADH + Pyruvate  (cytosol)
   Genes: YP_001083166.1
   Rhea 23444, 23445; KEGG R00703; MetaNetX MNXR101040

73. Phosphoenolpyruvate synthase (PPS), EC 2.7.9.2
   ATP + H2O + Pyruvate => AMP + 2 H+ + Phosphoenolpyruvate + Phosphate  (cytosol)
   Genes: YP_001085193.1
   Rhea 11364, 11365; KEGG R00199; MetaNetX MNXR103140

74. Succinate-semialdehyde dehydrogenase (NAD) (SSALx), EC 1.2.1.16, 1.2.1.24
   H2O + NAD+ + Succinic semialdehyde => 2 H+ + NADH + Succinate  (cytosol)
   Genes: YP_001083889.1 or YP_001086271.1
   Rhea 13217, 13218; KEGG R00713; MetaNetX MNXR104540

75. Succinyl-CoA synthetase (ADP-forming) (SUCOAS), EC 6.2.1.5
   ATP + CoA + Succinate <=> ADP + Phosphate + Succinyl-CoA  (cytosol)
   Genes: YP_001085733.1 and YP_001085734.1
   Rhea 17661, 17662; KEGG R00405; MetaNetX MNXR104635

76. 3-oxoadipate CoA-transferase (3OADPCOAT), EC 2.8.3.6
   3-Oxoadipate + Succinyl-CoA => 3-Oxoadipyl-CoA + Succinate  (cytosol)
   Genes: YP_001084875.1 and YP_001084922.1
   Rhea 12048, 12049; KEGG R02990; MetaNetX MNXR94940

77. 3-oxoadipyl-CoA thiolase (3OXCOAT), EC 2.3.1.16, 2.3.1.174
   CoA + 3-Oxoadipyl-CoA => Acetyl-CoA + Succinyl-CoA  (cytosol)
   Rhea 19481, 19482; KEGG R00829; MetaNetX MNXR94967

78. Malate synthase (MALS), EC 2.3.3.9
   Acetyl-CoA + Glyoxylate + H2O => CoA + H+ + L-Malate  (cytosol)
   Genes: YP_001084630.1
   Rhea 18181, 18182; KEGG R00472; MetaNetX MNXR101347

79. Fumarase (FUM), EC 4.2.1.2
   Fumarate + H2O <=> L-Malate  (cytosol)
   Genes: YP_001083537.1 or YP_001085015.1
   Rhea 12460, 12461; KEGG R01082; MetaNetX MNXR99705

80. Malic enzyme (NAD) (ME1), EC 1.1.1.38, 1.1.1.39
   L-Malate + NAD+ => CO2 + NADH + Pyruvate  (cytosol)
   Genes: YP_001083225.2 or YP_001085362.2
   Rhea 12653, 12654; KEGG R00214; MetaNetX MNXR101446

81. Malic enzyme (NADP) (ME2), EC 1.1.1.40
   L-Malate + NADP+ => CO2 + NADPH + Pyruvate  (cytosol)
   Genes: YP_001083225.2 or YP_001085362.2
   Rhea 18253, 18254; KEGG R00216; MetaNetX MNXR101443

82. Tetrahydrodipicolinate succinylase (THDPS), EC 2.3.1.117
   H2O + Succinyl-CoA + 2,3,4,5-Tetrahydrodipicolinate => CoA + N-Succinyl-2-L-amino-6-oxoheptanedioate  (cytosol)
   Genes: YP_001085558.1
   Rhea 17325, 17326; KEGG R04365; MetaNetX MNXR104806

83. Succinate-semialdehyde dehydrogenase (NADP) (SSALy), EC 1.2.1.16, 1.2.1.79
   H2O + NADP+ + Succinic semialdehyde => 2 H+ + NADPH + Succinate  (cytosol)
   Genes: YP_001083889.1 or YP_001086271.1
   Rhea 13213, 13214; KEGG R00714; MetaNetX MNXR104541

84. Isocitrate lyase (ICL), EC 4.1.3.1
   Isocitrate => Glyoxylate + Succinate  (cytosol)
   Genes: YP_001084042.1
   Rhea 13245, 13246; KEGG R00479; MetaNetX MNXR100789

85. Glycolate dehydrogenase (NAD) (GLYCLTDx), EC 1.1.1.26, 1.1.1.29, 1.1.1.79
   Glyoxylate + H+ + NADH => Glycolate + NAD+  (cytosol)
   Genes: YP_001085273.1
   Rhea 18229, 18230; KEGG R00717; MetaNetX MNXR100331

86. Glycolate dehydrogenase (NADP) (GLYCLTDy), EC 1.1.1.79
   Glyoxylate + H+ + NADPH => Glycolate + NADP+  (cytosol)
   Genes: YP_001085273.1
   Rhea 10992, 10993; KEGG R00465; MetaNetX MNXR100332

87. Aldehyde dehydrogenase (acetaldehyde, NADP) (ALDD2y), EC 1.2.1.-, 1.2.1.4, 1.2.1.5
   Acetaldehyde + H2O + NADP+ => Acetate + 2 H+ + NADPH  (cytosol)
   Genes: YP_001083991.1 or YP_001084417.1 or YP_001085131.1 or YP_001085472.1
   Rhea 25298, 25299; KEGG R00711; MetaNetX MNXR95750

88. Phosphogluconate 2 dehydrogenase (PGLCNDH), EC 1.1.1.43
   6-Phospho-2-dehydro-D-gluconate + NADPH + H+ <=> 6-Phospho-D-gluconate + NADP+  (cytosol)
   Genes: YP_001085273.1
   Rhea 16817, 16818; KEGG R02034; MetaNetX MNXR102540

89. Dehydrogluconokinase (2DHGLCK), EC 2.7.1.13
   2-Dehydro-D-gluconate + ATP => H+ + 6-Phospho-2-dehydro-D-gluconate + ADP  (cytosol)
   Rhea 10788, 10789; KEGG R02658; MetaNetX MNXR94789